Correlation network of hub TFs, DEGs involved in fatty acid biosynthesis pathway, differentially accumulated fatty acid metabolites, and the top 20 DARs
Multiomic analyses reveal transcription factors involved in the fatty acid biosynthesis pathway under cold stress in upland cotton (Gossypium hirsutum). Ni Yang, et al. Front Plant Sci. 2025 Dec 26;16(NA). PMC12785178, F6

Correlation network of hub TFs, DEGs involved in fatty acid biosynthesis pathway, differentially accumulated fatty acid metabolites, and the top 20 DARs. The networks were visualized using Cytoscape software (version 3.9.1). The gene IDs were appended with the annotation type of the TFs and DEGs. Pearson’s correlation coefficient values with r > 0.80 and P value ≤0.05 were maintained
